Curated chemical-gene interactions, Comparative Toxicogenomics Database
Organism: organism not stated

Interactions in context:
- CYP2A6 protein results in increased chemical synthesis of the compound (PMID 23936477)
- [CYP2A6 protein results in increased metabolism of Cotinine] which results in increased chemical synthesis of the compound (PMID 23936477)
- UGT2B17 protein results in increased metabolism of the compound (PMID 23936477)

Compound: hydroxycotinine (MeSH C001381)
